MNXR176302: butanoate:CoA ligase (AMP-forming)

Reaction: diphosphate + AMP + HYDROXY-ACYL-COA = ATP + CoA + an omega-hydroxy fatty acid
Not balanced or not checked.
EC numbers: 6.2.1.-

The same reaction in each source database:
- ModelSEED rxn22511 (butanoate:CoA ligase (AMP-forming); RXN-12185.c): ATP + CoA + OMEGA-HYDROXY-FATTY-ACID = PPi + AMP + HYDROXY-ACYL-COA
